Organism: Pseudomonas fluorescens (strain Pf0-1)

Sub-pathway: L-methionine from S-methyl-5-thio-alpha-D-ribose 1-phosphate
Step 1 of 6: Methylthioribose-1-phosphate isomerase, gene mtnA (Pfl01_4079), UniProt Q3K8T8, EC 5.3.1.23
  5-(methylsulfanyl)-alpha-D-ribose 1-phosphate = 5-(methylsulfanyl)-D-ribulose 1-phosphate [RHEA:19989]
  Evidence for the pathway: by sequence model
Step 2 of 6: Methylthioribulose-1-phosphate dehydratase, gene mtnB (Pfl01_1724), UniProt Q3KFI9, EC 4.2.1.109
  5-(methylsulfanyl)-D-ribulose 1-phosphate = 5-methylsulfanyl-2,3-dioxopentyl phosphate + H2O [RHEA:15549]
  Cofactors: Zn(2+)
  Function: Catalyzes the dehydration of methylthioribulose-1-phosphate (MTRu-1-P) into 2,3-diketo-5-methylthiopentyl-1-phosphate (DK-MTP-1-P).
  Evidence for the pathway: by sequence model
Step 3 of 6: Enolase-phosphatase E1, gene mtnC (Pfl01_1726), UniProt Q3KFI7, EC 3.1.3.77
  5-methylsulfanyl-2,3-dioxopentyl phosphate + H2O = 1,2-dihydroxy-5-(methylsulfanyl)pent-1-en-3-one + phosphate [RHEA:21700]
  Cofactors: Mg(2+)
  Evidence for the pathway: by sequence model
Step 4 of 6: Enolase-phosphatase E1, gene mtnC (Pfl01_1726), UniProt Q3KFI7, EC 3.1.3.77
  5-methylsulfanyl-2,3-dioxopentyl phosphate + H2O = 1,2-dihydroxy-5-(methylsulfanyl)pent-1-en-3-one + phosphate [RHEA:21700]
  Cofactors: Mg(2+)
  Function: Bifunctional enzyme that catalyzes the enolization of 2,3-diketo-5-methylthiopentyl-1-phosphate (DK-MTP-1-P) into the intermediate 2-hydroxy-3-keto-5-methylthiopentenyl-1-phosphate (HK-MTPenyl-1-P), which is then dephosphorylated to form the acireductone 1,2-dihydroxy-3-keto-5-methylthiopentene (DHK-MTPene).
  Evidence for the pathway: by sequence model
Step 5 of 6: Acireductone dioxygenase, gene mtnD (Pfl01_1725), UniProt Q3KFI8, EC 1.13.11.54, 1.13.11.53
  1,2-dihydroxy-5-(methylsulfanyl)pent-1-en-3-one + O2 = 3-(methylsulfanyl)propanoate + CO + formate + 2 H(+) [RHEA:14161]
  1,2-dihydroxy-5-(methylsulfanyl)pent-1-en-3-one + O2 = 4-methylsulfanyl-2-oxobutanoate + formate + 2 H(+) [RHEA:24504]
  Cofactors: Fe(2+), Ni(2+)
  Evidence for the pathway: by sequence model

Pathway: L-methionine biosynthesis via salvage pathway (amino-acid biosynthesis) in Pseudomonas fluorescens (strain Pf0-1).
